Left side:
- ganglioside GA2 (d18:1(4E)/18:0) [N-acetyl-β-D-galactosaminyl-(1→4)-β-D-galactosyl-(1→4)-β-D-glucosyl-(1↔1')-N-stearoylsphingosine]: CHEBI:78486; formula C56H104N2O18, charge 0; SMILES CCCCCCCCCCCCC/C=C/[C@@H](O)[C@H](CO[C@@H]1O[C@H](CO)[C@@H](O[C@@H]2O[C@H](CO)[C@H](O[C@@H]3O[C@H](CO)[C@H](O)[C@H](O)[C@H]3NC(C)=O)[C@H](O)[C@H]2O)[C@H](O)[C@H]1O)NC(=O)CCCCCCCCCCCCCCCCC
- CMP-N-acetyl-beta-neuraminate [CMP-N-acetyl-β-neuraminate(2−)]: CHEBI:57812; formula C20H29N4O16P, charge -2; SMILES CC(=O)N[C@H]1[C@H]([C@H](O)[C@H](O)CO)O[C@](OP(=O)([O-])OC[C@H]2O[C@@H](n3ccc(N)nc3=O)[C@H](O)[C@@H]2O)(C(=O)[O-])C[C@@H]1O
Right side:
- ganglioside GM2 (d18:1(4E)/18:0) [ganglioside GM2 (18:0) (1−)]: CHEBI:78485; formula C67H120N3O26, charge -1; SMILES CCCCCCCCCCCCC/C=C/[C@@H](O)[C@H](CO[C@@H]1O[C@H](CO)[C@@H](O[C@@H]2O[C@H](CO)[C@H](O[C@@H]3O[C@H](CO)[C@H](O)[C@H](O)[C@H]3NC(C)=O)[C@H](O[C@]3(C(=O)[O-])C[C@H](O)[C@@H](NC(C)=O)[C@H]([C@H](O)[C@H](O)CO)O3)[C@H]2O)[C@H](O)[C@H]1O)NC(=O)CCCCCCCCCCCCCCCCC
- CMP [cytidine 5'-monophosphate(2−)]: CHEBI:60377; formula C9H12N3O8P, charge -2; SMILES Nc1ccn([C@@H]2O[C@H](COP(=O)([O-])[O-])[C@@H](O)[C@H]2O)c(=O)n1
- H(+) [hydron]: CHEBI:15378; formula H, charge 1; SMILES [H+]
Reaction SMILES (left to right): CCCCCCCCCCCCC/C=C/[C@@H](O)[C@H](CO[C@@H]1O[C@H](CO)[C@@H](O[C@@H]2O[C@H](CO)[C@H](O[C@@H]3O[C@H](CO)[C@H](O)[C@H](O)[C@H]3NC(C)=O)[C@H](O)[C@H]2O)[C@H](O)[C@H]1O)NC(=O)CCCCCCCCCCCCCCCCC.[H][C@@]1([C@H](O)[C@H](O)CO)O[C@](OP(=O)([O-])OC[C@H]2O[C@@H](N3C=CC(N)=NC3=O)[C@H](O)[C@@H]2O)(C(=O)[O-])C[C@H](O)[C@H]1NC(C)=O>>[H][C@@]1([C@H](O)[C@H](O)CO)O[C@@](O[C@@H]2[C@@H](O)[C@H](O[C@H]3[C@H](O)[C@@H](O)[C@H](OC[C@H](NC(=O)CCCCCCCCCCCCCCCCC)[C@H](O)/C=C/CCCCCCCCCCCCC)O[C@@H]3CO)O[C@H](CO)[C@@H]2O[C@@H]2O[C@H](CO)[C@H](O)[C@H](O)[C@H]2NC(C)=O)(C(=O)[O-])C[C@H](O)[C@H]1NC(C)=O.NC1=NC(=O)N([C@@H]2O[C@H](COP(=O)([O-])[O-])[C@@H](O)[C@H]2O)C=C1.[H+]
Status: approved, chemically balanced.

Enzymes curated in Swiss-Prot (5 proteins, 5 organisms):
- Homo sapiens (Human): ST3GAL5, Lactosylceramide alpha-2,3-sialyltransferase (Q9UNP4; physiological direction left-to-right; experimental; PMID:16934889)
- Bos taurus (Bovine): ST3GAL5, Lactosylceramide alpha-2,3-sialyltransferase (Q70D51; physiological direction left-to-right; by similarity)
- Mus musculus (Mouse): St3gal5, Lactosylceramide alpha-2,3-sialyltransferase (O88829; physiological direction left-to-right; by similarity)
- Pan troglodytes (Chimpanzee): ST3GAL5, Lactosylceramide alpha-2,3-sialyltransferase (Q6KB55; physiological direction left-to-right; by similarity)
- Rattus norvegicus (Rat): St3gal5, Lactosylceramide alpha-2,3-sialyltransferase (Q68G12; physiological direction left-to-right; by similarity)

Literature: PMID:16934889

These participants make up RHEA:41776: ganglioside GA2 (d18:1(4E)/18:0) + CMP-N-acetyl-beta-neuraminate = ganglioside GM2 (d18:1(4E)/18:0) + CMP + H(+)
Specific form of: a ganglioside GA2 (d18:1(4E)) + CMP-N-acetyl-beta-neuraminate = a ganglioside GM2 (d18:1(4E)) + CMP + H(+) (RHEA:48416)
